Reduction, Gonadotropins, circulating concentrations leads to Reduction, Testosterone synthesis by ovarian theca cells
Key event relationship 143, AOP-Wiki
Upstream event: Reduction, Gonadotropins, circulating concentrations
Downstream event: Reduction, Testosterone synthesis by ovarian theca cells

Taxa (evidence): fathead minnow (low)
Life stages: Adult, reproductively mature
Sex: Female

Part of:
- Androgen receptor agonism leading to reproductive dysfunction (in repeat-spawning fish) (AOP 23)

Description:
See biological plausibility below.

Biological plausibility:
- In mammals androgen production by theca cells is largely under control of LH (Norris 2007; Young and McNeilly 2010).
- In fish, the differential role of LH versus FSH has been more difficult to define, in part due to the inability to specifically measure LH and FSH in most fish species and the parallel fluctuations of LH and FSH expression in many species.
- Regardless of the differential effects of the two gonadotropins there is little dispute that gonadotropins stimulate gonadal steroid production and that the production of androgens (e.g., androstenedione, testosterone), which are the precursors for estrogen synthesis occurs in the theca cells (Payne and Hales 2004; Young and McNeilly 2010; Miller 1988; Nagahama et al. 1993).

Empirical evidence:
There is a strong weight of evidence establishing the role of gonadotropins in stimulating gonadal steroidogenesis. This relationship is widely accepted.

Uncertainties and inconsistencies:
No significant inconsistencies identified to date, although comprehensive literature review as not conducted.

Quantitative understanding:
Predictive quantitative relationships between circulating gonadotropin concentrations in fish and testosterone synthesis by ovarian theca cells have not been established.

Taxonomic applicability:
- A functional hypothalamic-pituitary-gonadal axis involving GnRH and gonadotropin-mediated regulation of reproductive functions is a vertebrate trait (Sower et al. 2009).
- The taxonomic applicability of this key event is limited to chordates.
- CYP11a, one of the critical enzymes for testosterone synthesis has only been found in amphioxus or vertebrates (Baker 2011). Consequently, taxonomic relevance of this KER is likely restricted to that domain.

References:
- Baker ME. Origin and diversification of steroids: co-evolution of enzymes and nuclear receptors. Mol Cell Endocrinol. 2011 Mar 1;334(1-2):14-20. doi:10.1016/j.mce.2010.07.013.
- Miller WL. 1988. Molecular biology of steroid hormone synthesis. Endocrine reviews 9(3): 295-318.
- Nagahama Y, Yoshikumi M, Yamashita M, Sakai N, Tanaka M. 1993. Molecular endocrinology of oocyte growth and maturation in fish. Fish Physiology and Biochemistry 11: 3-14.
- Norris DO. 2007. Vertebrate Endocrinology. Fourth ed. New York: Academic Press.
- Payne AH, Hales DB. 2004. Overview of steroidogenic enzymes in the pathway from cholesterol to active steroid hormones. Endocrine reviews 25(6): 947-970.
- Young JM, McNeilly AS. 2010. Theca: the forgotten cell of the ovarian follicle. Reproduction 140(4): 489-504.